Category: Akt/mTOR signaling pathway
Organism: Homo sapiens
Source: CPAD, pathway

Members (18):
1. ADAMTS9, ANXA2, BZW2, CAPN2, CEP55, CISD2, CXCR6, EZR, HTATIP2, LIF, LZTS1, MST1, NANOGP8, PRSS8, RALBP1, RASD1, SAV1, ST3GAL6